Organism: Homo sapiens
Source: DIANA-TarBase

Experimentally supported targets (13):
- KATNA1 (katanin catalytic subunit A1)
- SMCR8 (SMCR8-C9orf72 complex subunit)
- HDLBP (high density lipoprotein binding protein)
- IGF2 (insulin like growth factor 2)
- PPP2R1B (protein phosphatase 2 scaffold subunit Abeta)
- ARID3A (AT-rich interaction domain 3A)
- KBTBD4 (kelch repeat and BTB domain containing 4)
- NELFB (negative elongation factor complex member B)
- TFRC (transferrin receptor)
- ENOSF1 (enolase superfamily member 1)
- TASOR2 (transcription activation suppressor family member 2)
- PCNX1 (pecanex 1)
- ZFP36L1 (ZFP36 like 1 zinc finger CCCH-type)

microRNA: hsa-miR-425-3p
